Drug: Valbenazine (USAN/INN)
KEGG drug D10675

Properties:
- Formula: C24H38N2O4
- Exact mass: 418.2832
- Mol weight: 418.57

Efficacy:
- Neuroleptic, Vesicular monoamine transporter inhibitor

Targets:
- SLC18A2 (VMAT2)

Pathways of the targets:
- Synaptic vesicle cycle (hsa04721)
- Serotonergic synapse (hsa04726)
- Dopaminergic synapse (hsa04728)

Metabolism:
- Enzyme: CYP3A4, CYP3A5; CYP2D6

Class:
- Metabolizing enzyme substrate
- DG01644  CYP2D6 substrate
- DG01633  CYP3A/CYP3A4 substrate
- DG02913  CYP3A4 substrate
- DG02925  CYP3A5 substrate

Classification:
- Anatomical Therapeutic Chemical (ATC) classification > N NERVOUS SYSTEM > N07 OTHER NERVOUS SYSTEM DRUGS > N07X OTHER NERVOUS SYSTEM DRUGS > N07XX Other nervous system drugs > N07XX13 Valbenazine
- Drug groups > Metabolizing enzyme substrate > DG01644  CYP2D6 substrate > DG02115  Valbenazine
- Drug groups > Metabolizing enzyme substrate > DG01633  CYP3A/CYP3A4 substrate > DG02913  CYP3A4 substrate > DG02115  Valbenazine
- Drug groups > Metabolizing enzyme substrate > DG02925  CYP3A5 substrate > DG02115  Valbenazine
- Target-based classification of drugs > Transporters > Solute carrier family > SLC18 > SLC18A2 (VMAT2)
- Drug metabolizing enzymes and transporters [br08309.html] > Drug metabolizing enzymes

Comment:
- Treatment of hyperkinetic movement disorders
- ATC code: N07XX13
- Chemical structure group: DG02115
- Product (DG02115): D10999<JP/US>

Cross-references:
- CAS: 1025504-45-3
- PubChem: 254741636
